One lipid class (a kind of Glycerophosphocholines), from SwissLipids.
SMILES: C[N+](C)(C)CCOP([O-])(=O)OCC(CO[*])O[*]

This is Monoalkylmonoacylglycero-3-phosphocholine.